an oxidized cytochrome cm552 (cpd48707) in ModelSEED biochemistry

MetaCyc Cytochromes-Cm552-Ox

Consumed in:
- Cytochromes-C-Reduced + an oxidized cytochrome cm552 <=> Cytochromes-C-Oxidized + a reduced cytochrome cm552 (rxn57920)
- Ubiquinols [inside] + 2 an oxidized cytochrome cm552 [outside] <=> 2 H+ [inside] + Ubiquinones [inside] + 2 a reduced cytochrome cm552 [outside] (rxn58194)
- e- [inside] + an oxidized cytochrome cm552 [outside] <=> a reduced cytochrome cm552 [outside] (rxn59163)